# yiiX, putative lipid binding hydrolase, DUF830 family protein (Escherichia coli K-12)

Lipid-related gene in the LIPID MAPS Proteome Database (LMP007635). Gene ID 948436. UniProt P32167.

Synonyms: ECK3929; JW3908
Summary: YebB and YiiX are paralogs. [More information is available at EcoGene: EG11882]. YiiX is a member of a protein superfamily that includes the NlpC/P60 peptidases that exhibit activity toward peptidoglycan (cell wall) . [More information is available at EcoCyc: EG11882].
Similarity: To E.coli YebB. {ECO:0000305}.